Ortholog: small subunit ribosomal protein S23
KEGG ortholog K17402
Symbol: MRPS23

[Pathways]
Ribosome (map03010)

[Diseases]
Combined oxidative phosphorylation deficiency (H00891)

[Functional classification]
KEGG Orthology (KO) > Brite Hierarchies > Protein families: genetic information processing > Ribosome
Ribosome > Ribosomal proteins > Mitochondria/ Chloroplast > Small subunit
Ribosomal proteins [br01610.html] > Ribosomal proteins in prokaryotes and eukaryotes

[Genes in model organisms]
Homo sapiens (human): MRPS23
Mus musculus (house mouse): Mrps23
Drosophila melanogaster (fruit fly): mRpS23
Caenorhabditis elegans (nematode): mrps-23
Saccharomyces cerevisiae (budding yeast): RSM25
Arabidopsis thaliana (thale cress): AT1G26750
Rattus norvegicus (rat): Mrps23
Danio rerio (zebrafish): mrps23
Schizosaccharomyces pombe (fission yeast): rsm25
Oryza sativa japonica (Japanese rice): 4351768

[Cross-references]
GO: 0005763

[References]
Cavdar Koc E et al. The small subunit of the mammalian mitochondrial ribosome. Identification of the full complement of ribosomal proteins present. J Biol Chem 276:19363-74 (2001) doi:10.1074/jbc.M100727200
